Organism: Homo sapiens
Source: UniProt location, location

Members (1674):
- A6NDX4, A6NNC1, A8MWL6, AADACL4, AAK1, AATK, ABCA10, ABCA4, ABCA9, ABCC9, ABHD1, ABHD13, ABHD14A, ABHD16A, ABHD3, ABTB3, ACKR1, ACP4, ACSBG2, ACVR1, ACVR1C, ADAM18, ADAM19, ADAM2, ADAM20, ADAM21, ADAM29, ADAM32, ADAM33, ADAM7, ADAM8, ADCK2, ADCK5, ADCY1, ADCY2, ADCY7, ADCY8, ADGRA1, ADGRA3, ADGRD2, ADGRF2P, ADGRF3, ADGRF4, ADGRG4, ADGRG7, ADIG, ADRA1A, ADRA1B, AKAP10, AKAP12
- AKAP13, AKIRIN2, AKT3, ALOX12, AMHR2, AMIGO3, AMN, ANK2, ANKAR, ANKRA2, ANKRD46, ANTXRL, ANXA1, AP1G1, AP1S1, AP1S2, AP1S3, AP2A1, AP2A2, AP2B1, AP2M1, AP2S1, APCDD1L, APH1B, APMAP, APP, APPBP2, APRG1, AQP12A, AQP12B, AQP7B, ARB2BP, AREG, ARF4, ARF5, ARFGEF2, ARHGAP15, ARHGAP17, ARHGAP27, ARHGAP32, ARHGEF1, ARHGEF11, ARHGEF12, ARIH2OS, ARL1, ARMCX4, ARMH4, ARRB1, ARRB2, ARRDC5
- ARSH, ASAH2, ASAP1, ASGR1, ASGR2, ASPHD1, ASPHD2, ASPRV1, ASTN2, ATAT1, ATP13A5, ATP1A2, ATP6AP1L, ATP6V0D1, ATP6V0E1, ATP6V0E2, ATP6V1D, ATP8A2, ATRNL1, ATXN2L, AVL9, AXIN1, AZIN2, BAIAP2, BAMBI, BCAN, BEAN1, BEGAIN, BLCAP, BLOC1S6, BNIP3L, BOK, BRICD5, BSPRY, BTN1A1, BTN2A1, BTN2A2, BTN2A3P, BTNL10P, BTNL2, BTNL3, BTNL8, BTNL9, C10orf105, C11orf87, C14orf132, C16orf54, C17orf78, C18orf15, C19orf18
- C1GALT1, C1GALT1C1, C1GALT1C1L, C1orf115, C1orf159, C1orf162, C1orf185, C1orf210, C1orf43, C20orf141, C2CD2, C2orf74, C2orf92, C3orf18, C3orf20, C3orf33, C3orf80, C6orf50, C9JQL5, C9orf57, CA12, CA14, CACHD1, CACNA1B, CACNA1D, CACNA1E, CACNA1F, CACNA1I, CACNA2D1, CACNA2D2, CACNA2D3, CACNA2D4, CACNG2, CACNG3, CACNG5, CADM4, CALHM5, CAV1, CAV2, CAV3, CAVIN1, CAVIN2, CAVIN3, CAVIN4, CCDC107, CCDC163, CCDC167, CCDC168, CCDC188, CCDC32
- CCDC88B, CCDC91, CD101, CD164L2, CD200R1L, CD207, CD244, CD248, CD276, CD300H, CD302, CD34, CD38, CD53, CD7, CD72, CD83, CD9, CD96, CD99, CDAN1, CDCP2, CDHR4, CDRT15L2, CEACAM19, CEACAM21, CEACAM3, CEACAM4, CEMIP, CEND1, CHMP3, CHMP6, CHN2, CHODL, CHP1, CHRFAM7A, CIB1, CIROP, CIST1, CKLF, CLDND2, CLEC14A, CLEC17A, CLEC1A, CLEC1B, CLEC2L, CLEC4F, CLEC9A, CLIC2, CLIC3
- CLIC5, CLINT1, CLMN, CLN3, CLPTM1, CLRN3, CLTA, CLTB, CLTC, CLTCL1, CMTM1, CMTM2, CMTM3, CMTM4, CMTM5, CMTM7, CMTM8, CNIH4, CNKSR1, CNKSR2, CNP, CNPPD1, CNTNAP1, CNTNAP2, CNTNAP3B, CNTNAP5, COL17A1, COL25A1, COL6A2, COLCA1, COLEC12, COMTD1, CPEB1, CPLANE1, CR1, CR1L, CRBN, CRELD1, CSF2RB, CSMD1, CTAGE1, CTAGE15, CTAGE4, CTAGE6, CTAGE8, CTAGE9, CTTN, CTXN1, CTXN2, CTXN3
- CTXND1, CTXND2, CUBN, CWH43, CXorf1, CXorf66, CYB561D1, CYB5R1, CYP20A1, CYP26C1, CYP2D7, CYP4Z2P, CYRIA, CYRIB, CYSTM1, CYYR1, DAB2, DAB2IP, DAPP1, DCAF17, DCBLD1, DCBLD2, DCC, DCD, DCHS2, DCTN2, DCXR, DEFB1, DEFB106B, DENND5B, DGCR2, DGKD, DGKE, DGKG, DHRS3, DISP1, DISP2, DLC1, DLG2, DLGAP4, DLK1, DLK2, DLL3, DMTN, DNAJA1, DNAJA2, DNAJA4, DNAJC22, DNAJC25, DNAJC4
- DNAJC5, DNAJC5B, DNAJC5G, DNM1, DNM1L, DNM2, DOCK1, DPEP2, DPEP3, DPY19L2P1, DPY19L2P2, DPY19L4, DPYSL2, DSEL, DUOXA1, DYM, DYNLT2, ECEL1, EDA2R, EDAR, EFNA5, EFNB3, EGF, EHBP1, EHD2, ELFN1, ELFN2, ELMO2, EMCN, EMP1, EMP3, ENPP5, ENTPD1, ENTREP2, ENTREP3, EPGN, EPHA6, EPHB6, EPHX4, EPN1, EPRS1, EPS15, EPS15L1, ERC1, ERVV-1, ERVV-2, EVA1B, EVA1C, EVI2A, EVI2B
- F3, FAAH2, FABP6, FADS6, FAM118A, FAM151A, FAM156A, FAM162B, FAM163A, FAM163B, FAM171A2, FAM171B, FAM174A, FAM174C, FAM187A, FAM187B, FAM200A, FAM210A, FAM234A, FAM234B, FAM241A, FAM241B, FAM83B, FAM87A, FAM8A1, FAP, FAT3, FAT4, FAXC, FAXDC2, FBXL2, FCHO1, FCHO2, FCHSD2, FER, FER1L5, FER1L6, FERMT2, FGFRL1, FIBCD1, FILIP1L, FKBP11, FLNC, FLOT1, FLOT2, FLT3, FMR1NB, FNBP1, FNDC10, FNDC3B
- FNDC4, FNDC9, FRMD3, FRMD5, FRRS1, FRS3, FXYD1, FXYD2, FXYD6P3, FZD2, FZD3, FZD6, FZD8, G6PD, GAFA1, GAPDH, GAPVD1, GAS2, GASK1A, GBF1, GDI2, GDPD1, GDPD3, GDPD4, GGNBP1, GGT3P, GGT5, GGT6, GGT7, GINM1, GIPC1, GLIPR1, GLIPR1L2, GLT6D1, GLT8D1, GLT8D2, GNAI1, GNAI2, GNAO1, GNAT1, GNAZ, GNB5, GOLIM4, GOLM2, GP1BA, GP1BB, GP5, GP9, GPA33, GPR180
- GPX8, GRAP, GREB1, GREB1L, GRHL2, GRINA, GRIP2, GRK1, GRK6, GRK7, GSG1L2, GTSCR1, GUCA1A, GXYLT1, GXYLT2, GYPE, HAS1, HCCS, HCK, HCLS1, HCST, HECTD4, HEPHL1, HERC1, HERPUD2, HHLA2, HIDE1, HIGD1B, HIGD1C, HIGD2B, HILPDA, HM13, HPCA, HPCAL1, HRCT1, HRK, HS6ST1, HS6ST2, HS6ST3, HTR2A, HYAL4, IBTK, ICAM1, ICAM2, ICAM3, ICAM5, IER3, IFI27L1, IFNLR1, IGDCC3
- IGSF1, IGSF3, IGSF6, IL10RB, IL11RA, IL12RB1, IL12RB2, IL13RA1, IL15RA, IL18R1, IL1R1, IL1RAPL2, IL1RL2, IL20RA, IL20RB, IL21R, IL27RA, IL2RA, IL5RA, INAFM1, INAFM2, INPP5B, INPP5D, INPP5F, INPPL1, INSRR, INVS, IRAG1, ITFG1, ITGA1, ITGA10, ITGA11, ITGA2, ITGA2B, ITGA4, ITGA7, ITGA8, ITGA9, ITGAD, ITGAE, ITGAX, ITM2A, ITPRIPL2, ITSN1, IZUMO2, JAG1, JAG2, JAKMIP1, JTB, KANTR
- KCNA1, KCNA10, KCNA2, KCNA7, KCNAB1, KCNAB2, KCNB1, KCNC2, KCNC4, KCNE4, KCNE5, KCNH4, KCNH5, KCNH8, KCNJ10, KCNJ11, KCNJ12, KCNJ13, KCNJ14, KCNJ15, KCNJ16, KCNJ3, KCNJ5, KCNJ6, KCNJ8, KCNJ9, KCNK15, KCNK5, KCNK7, KCNMB1, KCNMB2, KCNMB3, KCNMB4, KCNN1, KCNN2, KCT2, KHDC1, KHDRBS1, KIAA0040, KIAA1549, KIAA1549L, KIAA2013, KIDINS220, KLHDC7A, KLRB1, KLRC3, KLRC4, KLRF1, KLRG2, KNCN
- KREMEN2, KRT10-AS1, KRTCAP3, KSR1, KSR2, LASP1NB, LAYN, LDLR, LDLRAD1, LDLRAD2, LEMD1, LEPROTL1, LHFPL1, LHFPL2, LHFPL3, LHFPL6, LHFPL7, LILRA1, LILRA6, LILRB5, LIM2, LINC00052, LINC00301, LINC00477, LINC00596, LINC00862, LINC02912, LINGO2, LINGO3, LINGO4, LIPE, LITAFD, LMBR1, LMTK2, LMTK3, LRFN1, LRFN2, LRFN4, LRFN5, LRIT2, LRP1, LRP10, LRP11, LRP12, LRP1B, LRP2, LRP3, LRP5, LRRC1, LRRC19
- LRRC24, LRRC25, LRRC3, LRRC37A, LRRC37A2, LRRC37A3, LRRC37B, LRRC3B, LRRC3C, LRRC4, LRRC4B, LRRC53, LRRC57, LRRC66, LRRC70, LRRN1, LRRN2, LRRN3, LRRN4, LRRN4CL, LRTM1, LRTM2, LSMEM1, LSMEM2, LST1, LTA, LTB, LTBR, LVRN, LY75, LY9, LYN, LYSMD4, MADCAM1, MAL, MALL, MAMDC4, MANBAL, MANSC1, MANSC4, MAP2K1, MAP2K2, MAP3K13, MAPK1, MAPK10, MAPK3, MARVELD3, MATK, MBTPS2, MCAM
- MCEMP1, MCF2, MCL1, MCTP2, MEAK7, MED28, MEGF8, MEGF9, MEP1A, MET, METTL25B, MFGE8, MFSD11, MFSD14A, MFSD14B, MFSD14CP, MFSD3, MFSD4A, MFSD6, MFSD6L, MFSD9, MGAM2, MGLL, MIR17HG, MITD1, MLC1, MMEL1, MMP15, MMP2, MMP23B, MOB4, MOSPD3, MPDU1, MPP2, MPP7, MPV17L2, MPZL1, MPZL2, MPZL3, MRC2, MROH7, MS4A10, MS4A12, MS4A13, MS4A14, MS4A15, MS4A18, MS4A2, MS4A4A, MS4A4E
- MS4A5, MS4A6A, MS4A6E, MS4A7, MS4A8, MSLNL, MSR1, MSRA, MST1R, MTARC1, MTCL3, MTMR3, MTX1, MUC12, MUC22, MUC3A, MUC3B, MUCL1, MXRA7, MYADM, MYADML2, MYCBPAP, MYH7B, MYO6, MYO9A, MYRFL, NAAA, NAALADL2, NALF2, NAPB, NAPG, NAT14, NBEA, NCF1, NCF4, NCS1, NCSTN, NDUFAF4, NETO2, NEU3, NFXL1, NGEF, NIBAN1, NIBAN2, NIPAL2, NIPAL3, NKPD1, NMT1, NMT2, NOS3
- NPDC1, NPIPB11, NPIPB12, NPIPB13, NPIPB3, NPIPB4, NPIPB5, NPR1, NPTXR, NPY6R, NRP2, NRSN1, NRSN2, NSG1, NSG2, NSMF, NTRK3, NUCB2, NXPE2, NYNRIN, OCRL, OCSTAMP, ODF4, ODR4, OGFOD3, OLFM2, OPN1LW, OR1N2, OR4M2B, OR4N4C, OR51C1, OR52E8, OR52H1, OR8J2, OSBP2, OSMR, OSTC, OXER1, PACSIN1, PACSIN2, PAFAH2, PALS2, PCDHB16, PCMTD1, PCNX1, PCNX2, PCNX3, PCNX4, PCSK4, PCYT1A
- PDE3A, PDE3B, PDE4A, PDE4D, PDE6B, PDPK2P, PDPN, PDZK1, PEF1, PET100, PEX5L, PGLYRP2, PGRMC2, PHACTR2, PHLDA2, PHLDA3, PHLDB2, PHLPP1, PHLPP2, PHTF2, PI4K2A, PIANP, PICALM, PICK1, PIGP, PIGQ, PIK3C2G, PIK3R4, PILRB, PIP5KL1, PIRT, PKD1L2, PKD2L2, PKHD1L1, PKN2, PLA2G15, PLA2G4D, PLAAT1, PLAAT2, PLAAT4, PLCB3, PLCD3, PLCD4, PLCH1, PLD5, PLEKHA4, PLEKHA8, PLEKHB1, PLIN2, PLN
- PLP2, PLPP1, PLPP2, PLPP4, PLPP7, PLPPR2, PLPPR3, PLSCR2, PLVAP, PLXDC2, PLXNC1, PMIS2, PNPLA3, PODXL, PODXL2, PON2, POPDC1, POPDC2, POPDC3, PPM1A, PPM1B, PPM1G, PPM1L, PPP1R14C, PPP1R3A, PPP1R3F, PPP2R2B, PRCD, PRKACA, PRKACB, PRKCB, PRKCI, PRKCZ, PRKD3, PRLR, PROCR, PRPH2, PRRG1, PRRG3, PRRT1B, PRRT3, PRRT4, PRTG, PSENEN, PSMC1, PSTPIP2, PTCH2, PTCHD4, PTCRA, PTGES
- PTK6, PTK7, PTPRB, PTPRCAP, PTPRD, PTPRF, PTPRG, PTPRN, PTPRO, PTPRT, PTTG1IP, PTTG1IP2, Q6UWF5, Q8N1Y9, Q8N9W7, Q9H354, QSOX2, RAB1A, RAB1B, RAB1C, RAB24, RAB27A, RAB27B, RAB30, RAB35, RAB40AL, RAB42, RAB4A, RAB5A, RAET1E, RAMP3, RAPGEF4, RARRES1, RDH8, REELD1, REEP1, REEP2, REN, REPS1, RGP1, RGR, RGS14, RGS16, RGS17, RGS19, RGS20, RGS5, RGS6, RGS7, RGS8
- RGS9, RGS9BP, RGSL1, RHAG, RHBDD3, RHBDL1, RHBDL3, RHCE, RHO, RIC1, RIN1, RIPK4, RMDN2, RNF112, RNF122, RNF130, RNF141, RNF148, RNF149, RNF150, RNF175, RNF182, RNF19A, RNF215, RNF217, RNF222, RNF223, RNF225, RNF228, RNF32-DT, RNFT2, ROBO2, ROBO3, ROR1, RPH3A, RPP38-DT, RPRM, RPRML, RPS6KC1, RPS8, RRH, RTL1, RTP3, RTP4, RTP5, RUSF1, RUVBL1, RUVBL2, RYK, SAG
- SBF2, SCAI, SCAMP3, SCAMP4, SCARB1, SCARF1, SCARF2, SCART1, SCEL, SDC1, SDC2, SDC4, SDIM1, SDR42E1, SEC11B, SEL1L2, SEL1L3, SELENBP1, SELPLG, SEMA4B, SEMA5A, SEMA5B, SERINC4, SERP1, SERP2, SERPINA9, SERTM1, SERTM2, SFT2D1, SFT2D2, SFT2D3, SGIP1, SH2B1, SH3BP4, SH3GL2, SHISA4, SHISA6, SHISA8, SHISAL1, SHISAL2A, SHISAL2B, SIDT1, SIGIRR, SIGLEC11, SIGLEC12, SIGLEC15, SIGLEC16, SIGLEC5, SIGLEC7, SIGLEC8
- SIGLEC9, SIGLECL1, SIGMAR1, SIRPA, SIRPB1, SIRPB2, SIRPG, SLAMF7, SLAMF8, SLAMF9, SLC10A2, SLC10A3, SLC10A5, SLC10A6, SLC12A8, SLC13A4, SLC15A5, SLC19A3, SLC1A4, SLC22A10, SLC22A20P, SLC22A23, SLC22A25, SLC22A31, SLC23A3, SLC25A31, SLC25A4, SLC25A5, SLC25A6, SLC26A10P, SLC26A3, SLC26A8, SLC28A2, SLC31A2, SLC35E1, SLC35E2A, SLC35E2B, SLC35E3, SLC35E4, SLC35F2, SLC35F3, SLC35F4, SLC35F5, SLC35G3, SLC35G4, SLC35G5, SLC35G6, SLC36A3, SLC38A10, SLC38A11
- SLC38A8, SLC39A12, SLC44A3, SLC44A4, SLC45A1, SLC45A3, SLC45A4, SLC49A3, SLC5A11, SLC66A2, SLC66A3, SLC6A14, SLC6A15, SLC6A16, SLC6A18, SLC7A4, SLC7A5P1, SLC7A5P2, SLC9B1P1, SLC9C2, SLFN12L, SLITRK1, SLITRK2, SLITRK3, SLITRK4, SLITRK5, SMCO1, SMCO2, SMCO3, SMCO4, SMIM10, SMIM11, SMIM12, SMIM13, SMIM15, SMIM17, SMIM18, SMIM19, SMIM2, SMIM21, SMIM22, SMIM24, SMIM27, SMIM28, SMIM29, SMIM3, SMIM31, SMIM32, SMIM33, SMIM34
- SMIM35, SMIM36, SMIM38, SMIM39, SMIM40, SMIM41, SMIM42, SMIM44, SMIM45, SMIM46, SMIM47, SMIM5, SMIM7, SMIM8, SMLR1, SNAP91, SNAPIN, SNCA, SNORC, SNPH, SNTB2, SNX12, SNX15, SNX33, SORCS1, SPA17, SPAG4, SPAST, SPATA25, SPATA31A1, SPATA31A3, SPATA31A5, SPATA31A6, SPATA31A7, SPATA31C1, SPATA31C2, SPATA31D1, SPATA31D3, SPATA31D4, SPATA31E1, SPATA31F1, SPATA31F3, SPATA31J1, SPATA9, SPECC1, SPEM1, SPEM2, SPEM3, SPG21, SPHK1
- SPN, SPNS3, SPPL2A, SPPL2B, SPPL3, SPRED1, SPRY1, SSMEM1, ST14, ST7, ST7L, STAB1, STAMBP, STARD10, STARD13, STEAP1B, STK11, STK16, STK24, STK38L, STMN2, STOML1, STON1, STON2, STRN, STRN3, STUM, STX11, STX1B, STX2, STX8, STXBP1, STXBP5L, STXBP6, STYK1, SUN3, SUSD1, SUSD4, SUSD5, SUSD6, SVEP1, SVIP, SVOPL, SYAP1, SYNDIG1L, SYNGR4, SYPL2, SYT13, SYT14, SYT17
- SYT6, SYTL4, SYTL5, TAB2, TACSTD2, TANGO6, TAPT1, TAS2R1, TAS2R10, TAS2R13, TAS2R14, TAS2R19, TAS2R20, TAS2R3, TAS2R30, TAS2R31, TAS2R33, TAS2R36, TAS2R38, TAS2R39, TAS2R4, TAS2R40, TAS2R41, TAS2R42, TAS2R43, TAS2R45, TAS2R46, TAS2R5, TAS2R50, TAS2R60, TAS2R7, TAS2R8, TAS2R9, TBC1D13, TBC1D20, TBC1D9B, TCIRG1, TCP11, TCTA, TCTN2, TCTN3, TECRL, TEDDM1, TELO2, TESC, TEX261, TEX28, TEX29, TEX38, TEX46
- TEX50, TEX51, TGM1, THBD, THSD7B, TIRAP, TLCD4, TLCD5, TLR10, TLR2, TM2D1, TM2D2, TM2D3, TM4SF1, TM4SF18, TM4SF20, TM4SF4, TM9SF3, TM9SF4, TMBIM1, TMC3, TMC4, TMC5, TMC7, TMCO2, TMCO3, TMCO4, TMCO5B, TMCO6, TMDD1, TMEFF2, TMEM100, TMEM101, TMEM104, TMEM105, TMEM106C, TMEM107, TMEM108, TMEM116, TMEM121, TMEM123, TMEM125, TMEM128, TMEM131, TMEM132B, TMEM132C, TMEM132D, TMEM132E, TMEM134, TMEM139
- TMEM140, TMEM141, TMEM143, TMEM144, TMEM145, TMEM14B, TMEM14DP, TMEM14EP, TMEM151B, TMEM154, TMEM156, TMEM158, TMEM161A, TMEM164, TMEM169, TMEM171, TMEM176A, TMEM178B, TMEM179, TMEM179B, TMEM181, TMEM183A, TMEM183BP, TMEM184B, TMEM184C, TMEM185A, TMEM185B, TMEM187, TMEM19, TMEM190, TMEM191A, TMEM191B, TMEM191C, TMEM196, TMEM198, TMEM200A, TMEM200B, TMEM200C, TMEM202, TMEM205, TMEM207, TMEM209, TMEM210, TMEM212, TMEM213, TMEM215, TMEM216, TMEM217, TMEM217B, TMEM218
- TMEM220, TMEM221, TMEM222, TMEM225B, TMEM229A, TMEM229B, TMEM230, TMEM232, TMEM234, TMEM235, TMEM236, TMEM237, TMEM238, TMEM239, TMEM243, TMEM244, TMEM245, TMEM247, TMEM248, TMEM250, TMEM252, TMEM253, TMEM254, TMEM255A, TMEM255B, TMEM256, TMEM258, TMEM26, TMEM260, TMEM263, TMEM265, TMEM267, TMEM269, TMEM270, TMEM271, TMEM272, TMEM273, TMEM275, TMEM276, TMEM278, TMEM30A, TMEM30CP, TMEM31, TMEM35B, TMEM37, TMEM40, TMEM41A, TMEM42, TMEM44, TMEM45A
- TMEM47, TMEM50A, TMEM51, TMEM52, TMEM52B, TMEM54, TMEM60, TMEM61, TMEM62, TMEM64, TMEM69, TMEM71, TMEM72, TMEM74B, TMEM78, TMEM79, TMEM80, TMEM82, TMEM89, TMEM91, TMEM92, TMIE, TMIGD3, TMPPE, TMPRSS11A, TMPRSS11F, TMPRSS15, TMT1A, TMTC1, TMTC2, TMTC3, TMTC4, TMUB1, TMUB2, TNFRSF10B, TNFRSF10D, TNFRSF12A, TNFRSF13B, TNFRSF13C, TNFRSF19, TNFRSF4, TNFSF15, TNFSF4, TNFSF8, TNFSF9, TNK1, TNK2, TNMD, TOM1L1, TOMT
- TOR4A, TP53I11, TPBGL, TPO, TPRA1, TPSG1, TPTE, TRAM2, TRHDE, TRIL, TSBP1, TSNARE1, TSPAN11, TSPAN13, TSPAN16, TSPAN18, TSPAN19, TSPAN2, TSPAN3, TSPAN31, TSPAN32, TSPAN6, TSPAN7, TSPAN9, TTTY13, TVP23A, TVP23B, TVP23C, UBQLN2, UBR3, UBXN6, UGT2A1, UGT2A3, UGT3A1, UGT3A2, UGT8, UNC13B, UNC13C, UNC13D, UNC5CL, UPK1A, UPK1B, UPK3BL1, UPK3BL2, UQCRFS1P1, VASN, VDAC2, VDAC3, VLDLR, VPS26B
- VPS29, VPS35, VPS35L, VPS36, VPS50, VPS54, VSIG1, VSIG10, VSIG10L, VSIG10L2, VSIG2, VSIG4, VSIG8, VSTM1, VSTM2B, WBP1L, WDFY3, XKRY, YWHAH-AS1, ZBED3, ZDHHC11B, ZDHHC24, ZNF593OS, ZNRF1

Category: Membrane